3-O-beta-D-glucosyl-beta-sitosterol (cpd23020) in ModelSEED biochemistry

formula C35H60O6, charge 0, mass 576.0; SMILES CC[C@H](CC[C@@H](C)[C@H]1CC[C@H]2[C@@H]3CC=C4C[C@@H](O[C@@H]5O[C@H](CO)[C@@H](O)[C@H](O)[C@H]5O)CC[C@]4(C)[C@H]3CC[C@]12C)C(C)C; InChIKey NPJICTMALKLTFW-OFUAXYCQSA-N

Synonyms: (3beta)-stigmast-5-en-3-yl beta-D-glucopyranoside; 3-beta-(beta-D-glucopyranosyloxy)stigmast-5-ene; BSSG; O-glucosyl-beta-sitosterol; alexandrin; beta-daucosterol; beta-sitosterol 3-O-beta-D-glucopyranoside; beta-sitosterol 3-O-beta-D-glucoside

MetaCyc CPD-11608; ChEBI 67554

Formed in:
- Sitosterol + UDP-GLUCOSE <=> UDP + H+ + 3-O-beta-D-glucosyl-beta-sitosterol (rxn22420, EC 2.4.1.173)
- UDP-glucose + Sitosterol <=> UDP + H+ + 3-O-beta-D-glucosyl-beta-sitosterol (rxn37111, EC 2.4.1.173)
Consumed in:
- H2O + 3-O-beta-D-glucosyl-beta-sitosterol => D-Glucose + Sitosterol (rxn55176)